Relations of Homo sapiens TBC1D28 in Comparative Toxicogenomics Database, through Pathway Commons
Gene-to-gene relations here were derived automatically, often by joining two papers through a shared chemical. They need not mean that one gene acts on the other.

TBC1D28 has its state changed by CXCL8 [PMID 25435355, 28238931]; HSPA1A [PMID 25435355, 31730894].
TBC1D28 is affected by Resveratrol [PMID 23557933]; benzo[a]pyrene [PMID 25435355]; testosterone [PMID 33359661]; valproic acid [PMID 29154799].